Thiobarbituric Acid Reactive Substances
Oryctolagus cuniculus, Comparative Toxicogenomics Database, MeSH D017392

Effects on cell and tissue processes:
- [diphenyldiselenide results in decreased lipid oxidation] which results in decreased abundance of Thiobarbituric Acid Reactive Substances, in Cerebellum (PMID 20629041)
- [diphenyldiselenide results in decreased lipid oxidation] which results in decreased abundance of Thiobarbituric Acid Reactive Substances, in Kidney (PMID 20629041)
- [[Oxygen co-treated with Ozone] results in increased lipid oxidation] which results in increased abundance of Thiobarbituric Acid Reactive Substances, in Blood (PMID 20017603)
